Organism: Homo sapiens
Source: CellTypist, cell subtype

Members (5):
- CD8A, GNLY, NKG7, PRDM16, TRDV2

Category: NKT cells